tartrate dehydrogenase
Rhea reaction RHEA:16457

Enzyme classification: EC 1.1.1.93, tartrate dehydrogenase
Equation: (2R,3S)-tartrate + NAD(+) = 2-hydroxy-3-oxosuccinate + NADH + H(+)
Left side:
- (2R,3S)-tartrate [meso-tartrate(2−)]: CHEBI:30928; formula C4H4O6, charge -2; SMILES O=C([O-])[C@@H](O)[C@@H](O)C(=O)[O-]
- NAD(+) [NAD(1−)]: CHEBI:57540; formula C21H26N7O14P2, charge -1; SMILES NC(=O)c1ccc[n+]([C@@H]2O[C@H](COP(=O)([O-])OP(=O)([O-])OC[C@H]3O[C@@H](n4cnc5c(N)ncnc54)[C@H](O)[C@@H]3O)[C@@H](O)[C@H]2O)c1
Right side:
- 2-hydroxy-3-oxosuccinate [2-hydroxy-3-oxosuccinate(2−)]: CHEBI:58265; formula C4H2O6, charge -2; SMILES O=C([O-])C(=O)C(O)C(=O)[O-]
- NADH [NADH(2−)]: CHEBI:57945; formula C21H27N7O14P2, charge -2; SMILES NC(=O)C1=CN([C@@H]2O[C@H](COP(=O)([O-])OP(=O)([O-])OC[C@H]3O[C@@H](n4cnc5c(N)ncnc54)[C@H](O)[C@@H]3O)[C@@H](O)[C@H]2O)C=CC1
- H(+) [hydron]: CHEBI:15378; formula H, charge 1; SMILES [H+]
Reaction SMILES (left to right): O=C([O-])[C@@H](O)[C@@H](O)C(=O)[O-].NC(=O)C1=CC=C[N+]([C@@H]2O[C@H](COP(=O)([O-])OP(=O)([O-])OC[C@H]3O[C@@H](N4C=NC5=C4N=CN=C5N)[C@H](O)[C@@H]3O)[C@@H](O)[C@H]2O)=C1>>O=C([O-])C(=O)C(O)C(=O)[O-].NC(=O)C1=CN([C@@H]2O[C@H](COP(=O)([O-])OP(=O)([O-])OC[C@H]3O[C@@H](N4C=NC5=C4N=CN=C5N)[C@H](O)[C@@H]3O)[C@@H](O)[C@H]2O)C=CC1.[H+]
Status: approved, chemically balanced.
Cross-references: KEGG R02545; MetaCyc RXN-8643
Comment: Published in: "Tartrate dehydrogenase, an enzyme with multiple catalytic activities" Tipton, P.A.; Protein Pept. Lett. 7, 323-332 (2000) Tipton, P.A.; Protein Pept. Lett. 7, 323-332 (2000)
Specific form of: tartrate + NAD(+) = 2-hydroxy-3-oxosuccinate + NADH + H(+) (RHEA:18853)

Enzymes curated in Swiss-Prot (7 proteins, 3 organisms):
- Pseudomonas putida (Arthrobacter siderocapsulatus): Tartrate dehydrogenase/decarboxylase (Q51945; experimental; PMID:2184888)
- Bacillus subtilis (strain 168): ycsA, Probable tartrate dehydrogenase/decarboxylase (P42958; by similarity)
- Gillisella vitis (Agrobacterium vitis): ttuC', Probable tartrate dehydrogenase/decarboxylase TtuC' (O34295; by similarity); ttuC', Probable tartrate dehydrogenase/decarboxylase TtuC' (O34296; by similarity); ttuC, Probable tartrate dehydrogenase/decarboxylase TtuC (P70787; by similarity); ttuC', Probable tartrate dehydrogenase/decarboxylase TtuC' (P70792; by similarity); ttuC, Probable tartrate dehydrogenase/decarboxylase TtuC (Q44471; by similarity)

Literature: PMID:16846243, PMID:20516620, PMID:2184888
